Pathway: molybdopterin biosynthesis
Organism: Zea mays (Maize)

Class: Cofactor biosynthesis

Member: Adenylyltransferase and sulfurtransferase MOCS3-1, gene MOCS3-1, UniProt B6TNK6, EC 2.7.7.80, 2.8.1.11
  [molybdopterin-synthase sulfur-carrier protein]-C-terminal Gly-Gly + ATP + H(+) = [molybdopterin-synthase sulfur-carrier protein]-C-terminal Gly-Gly-AMP + diphosphate [RHEA:43616]
  [molybdopterin-synthase sulfur-carrier protein]-C-terminal Gly-Gly-AMP + S-sulfanyl-L-cysteinyl-[cysteine desulfurase] + AH2 = [molybdopterin-synthase sulfur-carrier protein]-C-terminal-Gly-aminoethanethioate + L-cysteinyl-[cysteine desulfurase] + A + AMP + 2 H(+) [RHEA:48612]
  Cofactors: Zn(2+)
  Location: Cytoplasm
  Evidence for the pathway: by sequence model
Member: Adenylyltransferase and sulfurtransferase MOCS3-2, gene MOCS3-2, UniProt B4FAT0, EC 2.7.7.80, 2.8.1.11
  [molybdopterin-synthase sulfur-carrier protein]-C-terminal Gly-Gly + ATP + H(+) = [molybdopterin-synthase sulfur-carrier protein]-C-terminal Gly-Gly-AMP + diphosphate [RHEA:43616]
  [molybdopterin-synthase sulfur-carrier protein]-C-terminal Gly-Gly-AMP + S-sulfanyl-L-cysteinyl-[cysteine desulfurase] + AH2 = [molybdopterin-synthase sulfur-carrier protein]-C-terminal-Gly-aminoethanethioate + L-cysteinyl-[cysteine desulfurase] + A + AMP + 2 H(+) [RHEA:48612]
  Cofactors: Zn(2+)
  Location: Cytoplasm
  Function: Plays a central role in 2-thiolation of mcm(5)S(2)U at tRNA wobble positions of cytosolic tRNA(Lys), tRNA(Glu) and tRNA(Gln). Also essential during biosynthesis of the molybdenum cofactor. Acts by mediating the C-terminal thiocarboxylation of sulfur carriers URM1 and MOCS2A. Its N-terminus first activates URM1 and MOCS2A as acyl-adenylates (-COAMP), then the persulfide sulfur on the catalytic cysteine is transferred to URM1 and MOCS2A to form thiocarboxylation (-COSH) of their C-terminus. The reaction probably involves hydrogen sulfide that is generated from the persulfide intermediate and that acts as a nucleophile towards URM1 and MOCS2A. Subsequently, a transient disulfide bond is formed. Does not use thiosulfate as sulfur donor; NFS1 probably acting as a sulfur donor for thiocarboxylation reactions.
  Evidence for the pathway: by sequence model
Member: Molybdopterin synthase sulfur carrier subunit, gene VP15, UniProt B6SXF8
  Location: Cytoplasm
  Function: Acts as a sulfur carrier required for molybdopterin biosynthesis. Component of the molybdopterin synthase complex that catalyzes the conversion of precursor Z into molybdopterin by mediating the incorporation of 2 sulfur atoms into precursor Z to generate a dithiolene group. In the complex, serves as sulfur donor by being thiocarboxylated (-COSH) at its C-terminus by MOCS3. After interaction with MOCS2B, the sulfur is then transferred to precursor Z to form molybdopterin.
  Evidence for the pathway: by sequence model
